Isoleucine
Canis lupus familiaris, Comparative Toxicogenomics Database, MeSH D007532

Effects on cell and tissue processes:
- [[Polychlorinated Biphenyls co-treated with Phenobarbital] affects isoleucine biosynthetic process] which results in increased abundance of Isoleucine, in Brain (PMID 31195005)
